Classical and non-classical views of pain transmission and pain modulation
Glia as the “bad guys”: Implications for improving clinical pain control and the clinical utility of opioids. Linda R. Watkins, et al. Brain Behav Immun. ;21(2):131-146. PMC1857294, F1

Classical and non-classical views of pain transmission and pain modulation. Panel (a). Classical pain transmission pathway. When a noxious (painful) stimulus is encountered, such as stepping on a nail as shown, peripheral “pain”-responsive A-delta and C nerve fibers are excited. These axons relay action potentials to the spinal cord dorsal horn. Here, neurotransmitters are released by the sensory neuron and these chemicals bind to and activate postsynaptic receptors on pain transmission neurons (PTNs) whose cell bodies reside in the dorsal horn. Axons of the PTNs then ascend to the brain, carrying information about the noxious event to higher centers. The synapse interconnecting the peripheral sensory neuron and the dorsal horn PTN is shown in detail in panels (b) and (c).Panel (b): Normal pain. Under basal conditions, pain is not modulated by glia. Under these circumstances, glia are quiescent, and thus not releasing pain modulatory levels of neuroexcitatory substances. Information about noxious stimuli arrives from the periphery along A-delta and C fibers, causing the release of substance P and excitatory amino acids (EAAs) in amounts appropriate to the intensity and duration of the initiating noxious stimulus. Activation of neurokinin-1 (NK-1) receptors by substance P and activation of AMPA receptors by EAAs cause transient depolarization of the PTNs, thereby generating action potentials that are relayed to brain. NMDA-linked channels are silent as they are chronically “plugged” by magnesium ions. Panel (c) Pain facilitation: classical view. In response to intense and/or prolonged barrages of incoming “pain” signals, the PTNs become sensitized and over-respond to subsequent incoming signals The intense and/or prolonged barrage depolarizes the PTNs such that the magnesium ions exit the NMDA-linked channel. The resultant influx of calcium ion activates constitutively expressed nitric oxide synthase (cNOS), causing conversion of L-arginine to nitric oxide (NO). Because it is a gas, NO rapidly diffuses out of the PTNs. This NO acts presynaptically to cause exaggerated release of substance P and EAAs. Postsynaptically, NO causes the PTNs to become hyperexcitable. Glia have not been considered to have a role in creating pain facilitation in this neuronally driven model. Panel (d): Pain facilitation: new view. Here, glial activation is conceptualized as a driving force for creating and maintaining pain facilitation. The role of glia is superimposed on the NMDA-NO-driven neuronal changes detailed in (c), so only the aspects added by including glia in the model are described here. Glia are activated (shown as hypertrophied relative to (b), as this reflects the remarkable anatomical changes that these cells undergo on activation) by three sources: bacteria and viruses which bind specific activation receptors expressed by microglia and astrocytes; substance P, EAAs, fractalkine, and ATP released by A-delta and/or C fiber presynaptic terminals (shown here) or by brain-to-spinal cord pain enhancement pathways (not shown); and NO, prostaglandins (PGs) and fractalkine released from PTNs. Following activation, microglia and astrocytes cause PTN hyperexcitability and the exaggerated release of substance P and EAAs from presynaptic terminals. These changes are created by the glial release of NO, EAAs, reactive oxygen species (ROS), PGs, proinflammatory cytokines (for example, IL1, IL6 or TNF), and nerve growth factor. Modified by Journal of Internal Medicine with permission, from Trends in Neuroscience.
